EC 3.1.8.1: aryldialkylphosphatase (BRENDA) (part 24 of 28)
Reaction: An aryl dialkyl phosphate + H2O = dialkyl phosphate + an aryl alcohol

Cloning (continued):
- gene PON1, phylogenetic analysis; Oryctolagus cuniculus [Zhang 2018a, Zhang 2018b]
- gene PON1, recombinant expression of His6-tagged enzyme in Escherichia coli strain SG13009[pREP4]; Homo sapiens [Lyagin 2016]
- gene PON1, recombinant expression of the human paraoxonase 1 in Drosophila melanogaster S2 stable cell line with induction by CuSO4 for 14 days. The recombinant human PON1 is fused with the human immunoglobulin Fc domain (PON1-hFc) to improve protein stability and purification efficiency, method optimization, overview. Recombinant expression of His-tagged enzyme in Escherichia coli strain BL21(DE3) harboring the pGTf2 plasmid expressing GroEL-GroES and TF chaperones; Homo sapiens [Yun 2017]
- gene PON1, recombinant expression of wild-type and mutant enzymes in Escherichia coli strain BL21(DE3) in inclusion bodies, subcloning in Escherichia coli strain DH5alpha; Homo sapiens [Tripathy 2017]
- gene PON1, recombinant expression of wild-type and mutant enzymes in Escherichia coli strain Origami B (DE3); Oryctolagus cuniculus [Le 2015]
- gene PON1, sequence comparisons, recombinant expression of wild-type and mutant enzymes in Escherichia coli strain BL21(DE3), mutants H115W/R192H and H115W/R192M are expressed as truncated proteins, subcloning in Escherichia coli strain DH5alpha; Homo sapiens [Aggarwal 2016]
- gene ssopox and gene ssopox-pte, sequence comparisons, recombinant expression of wild-type, point mutation, and chimeric mutant enzymes in Escherichia coli strains TOP10 and BL21(DE3); Saccharolobus solfataricus [Del Giudice 2016]
- genotyping of naturally occuring polymorphisms, allele frequency determination; Homo sapiens [Sirivarasai 2007]
- genotyping of PON1_192 and PON1_55; Homo sapiens [Bergmeier 2004]
- heterologously expressed in Escherichia coli; Vulcanisaeta moutnovskia [Kallnik 2014]
- ORF ophc2, subcloning in Escherichia coli strain JM109, functional high level expression of OPHC2 in Pichia pastoris strain GS115, secretion to the culture supernatant; Pseudomonas oleovorans [Chu 2006]
- overexpressed in Escherichia coli; Sulfolobus acidocaldarius [Porzio 2007]
- overexpressed in Pseudomonas putida KT2440; Saccharolobus solfataricus [Ng 2010]
- overexpression in HeLa cells, expression as GST-fusion protein in Escherichia coli BL21; Homo sapiens [Ng 2001]
- plasmid library screening, recombinant wild-type and mutant enzymes from Escherichia coli BL21(DE3)-pGro7/GroEL (TaKaRa) chaperone expressing strain by ammonium sulfate fractionation, desalting gel filtration, and gel filtration; Saccharolobus solfataricus [Jacquet 2017]
- PTEm gene without the 29-amino acid leader cloned into pET17b vector, expressed in Escherichia coli HMS 174 (DE3) pLysS. PCR fragments of mutants cloned into the expression plasmid pET17b and expressed in Escherichia coli BL21 (DE3) pLysS; Brevundimonas diminuta [Carletti 2009]
- recombinant expression of His-tagged mutant G137D in Escherichia coli strain BL21(DE3); Lucilia cuprina [Mabbitt 2016]
- recombinant expression of mutant enzyme SsoPox 3 M in Escherichia coli strain BL21(DE3), induction by galactose, method optimization; Saccharolobus solfataricus [Restaino 2018]
- recombinant expression of N-terminally His6-tagged enzyme; Mycobacterium tuberculosis [Zhang 2019]
- recombinant expression of the enzyme in Escherichia coli BL21(DE3)pLysS, subcloning in Escherichia coli strain DH5alpha. To achieve the extracellular secretion of enzyme OPH in Escherichia coli, the complete opd gene along with its native signal peptide is codon-optimized and expressed in Escherichia coli BL21(DE3)pLysS. The secretion of OPH into the extracellular medium is highly affected by culture conditions, e.g. Co2+ decreases the secretion of the enzyme, while IPTG causes an enhancement in extracellular OPH secretion; Flavobacterium sp. MTCC 2495 [Falahati-Pour 2016]
- recombinant expression of wild-type and mutant enzymes in Escherichia coli strain BL21(DE3); Brevundimonas diminuta [Bigley 2015]
- recombinant expression of wild-type enzyme in Escherichia coli strain BL21(DE3), induction by galactose, method optimization; Sulfolobus acidocaldarius [Restaino 2018]
- recombinant overexpression of the C-terminally His6-tagged wild-type and mutant enzymes in Escherichia coli strain BL21(DE3) in inclusion bodies; Homo sapiens [Bajaj 2015]
- SacPox is expressed in the presence of 0.2 mM of each of the following salts: CdCl2, CoCl2, MnCl2, ZnCl2, NiSO4. The gene sacpox is cloned in the expression vector pT7-7, and overexpressed in Escherichia coli BL21(DE3) cells. The highest activity is obtained for the crude extract of a Mn2+-enriched culture; Sulfolobus acidocaldarius [Porzio 2013]
- the cytosolic protein, with N-terminal hexahistidine tag, is expressed using the Escherichia coli Rosetta (DE3) strain; Homo sapiens [Hsu 2008]
- the recombinant enzyme is expressed in Trichoplusia ni High Five insect cells; Homo sapiens [Draganov 2005]
- wild-type and variants of gene opd, DNA and amino acid sequence determination of gene variants, overview, expression of OPHs at the cell surface of strain XL1-Blue using plasmid pINCOP; Escherichia coli K-12 [Cho 2004]

Purification:
- ammonium sulfate precipitation and Sepharose-4B-L-tyrosine-9-aminophenanthrene column chromatography; Bos taurus [Arslan 2012]
- ammonium sulfate precipitation and Sepharose-4Bl-tyrosine-1-naphthylamine column chromatography; Scyliorhinus canicula [Sayin 2012]
- ammonium sulfate precipitation, DEAE-Sephadex gel filtration and Sephadex G-200 gel filtration; Homo sapiens [Alici 2008]
- ammonium sulfate precipitation, DEAE-Trisacryl M column chromatography, Sephacryl S300HR gel filtration, and Cibacron Blue 3GA gel filtration; Homo sapiens [Bayrak 2011]
- ammonium sulfate precipitation, Ni-NTA column chromatography, and Superdex 200pg gel filtration; Flavobacterium sp. [Lu 2010]
- ammonium sulfate precipitation, Ultrogel AcA 54 gel filtration, and DEAE-Sephadex A-25 gel filtration; Homo sapiens [Tsai 2010]
- anion-exchange chromatography and concanavalin-A chromatography; Homo sapiens [Liu 2008]
- blue agarose affinity chromatography and HiTrap DEAE column chromatography; Homo sapiens [Kanamori-Kataoka 2009]
- by ammonium sulfate fractionation, anion exchange and hydrophobic interaction chromatography, 314.9fold with a yield of 25.3%; Homo sapiens [Ekinci 2009]
- by ammonium sulfate precipitation and hydrophobic interaction chromatography specifically designed for PON1 enzyme, 901fold with 14.5% yield for R192 isoenzyme and 453fold with 6.9% yield for Q192 isoenzyme; Homo sapiens [Gencer 2009]
- by different types of chromatographies; Homo sapiens [Nguyen 2009]
- by immobilized metal-ion affinity chromatography; Homo sapiens [Otto 2010]
- by ion exchange chromatography, affinity chromatography and ultrafiltration; Brevundimonas diminuta [Carletti 2009]
- by pseudo-affinity chromatography and gel filtration; Homo sapiens [Renault 2010]
- by Triton-X-100-treatment, ammonium sulfate precipitation, cholesterol-conjugated magnetic nanoparticles and gel filtration, at 4°C, to homogeneity, 515fold with 73% yield; Homo sapiens [Samra 2010]
- ceramic HA column chromatography, DEAE-Sepharose column chromatography, Sephadex G-25 gel filtration, and tert-butyl Sepharose column chromatography; Homo sapiens [Stevens 2008]
- Cibacron Blue 3GA agarose gel chromatography and Q-Sepharose resin chromatography; Homo sapiens [Blum 2008]
- Cibacron Blue 3GA-agarose column chromatography, DEAE-Sepharose column chromatography, gel filtration, and Sepharose CL-6B column chromatography; Homo sapiens, Oryctolagus cuniculus [Valiyaveettil 2011b]
- co-purification of CAW-tagged OPH and N-terminally His6-tagged TonB; Sphingobium fuliginis [Gudla 2019]
- co-purification of PON1 and phosphate binding protein from high-density-lipoprotein-particles using hydroxyapatite chromatography, method development; Homo sapiens [Renault 2006]
- DEAE-Sepharose column chromatography, Concanavalin A-Sepharose column chromatography, and Sepharose CL-6B gel filtration; Homo sapiens, Oryctolagus cuniculus [Valiyaveettil 2010]
- HisTrap affinity column chromatography; Homo sapiens [Hsu 2008]
- in the presence of Co2+, by centrifugation and on Co2+ affinity resin, to over 95%; Geobacillus stearothermophilus [Hawwa 2009]
- membrane preparation from wild-type and mutant cells, solubilization of OPH from the inner membrane using a buffer that contains Triton X-100, Triton X-114, n-dodecyl beta-D-maltoside, and digitonin, followed by dialysis, and immunoaffinity chromatography; Brevundimonas diminuta [Parthasarathy 2016]
- native enzyme 227fold by ammonium sulfate fractionation and L-tyrosine-1-naphthylamine hydrophobic interaction chromatography to homogeneity; Homo sapiens [Sinan 2006b]
- native extracellular serum enzyme by ammonium sulfate fractionation and hydrophobic interaction chromatography on a L-tyrosine and 1-naphthylamine containing resin to homogeneity; Homo sapiens [Sinan 2006a]
- native PON1 from serum, overview, recombinant mutant enzymes from Escherichia coli, transient expression of mutant enzymes in HEK293 cells; Homo sapiens [Yeung 2004]
- native soluble enzyme 27.3fold by ultracentrifugation, ammonium sulfate precipitation, gel filtration, and ion exchange chromatography to homogeneity; Purpureocillium lilacinum [Liu 2004]
- nickel agarose affinity column chromatography; Flavobacterium sp. [Schofield 2010]
- partial; Rattus norvegicus, Platynota idaeusalis [Gil 1993b, Devorshak 2001]
- PON1-HDL complex, overview; Homo sapiens [James 2004]
- purification of serum PON1 from different bovine breeds namely Swiss Black, Holstein, and Montofon; Bos taurus [Erzengin 2014]
- Q-Sepharose column chromatography; Homo sapiens [Tripathy 2017]
- recombinant enzyme; Homo sapiens [Brushia 2001]
- recombinant enzyme from Escherichia coli; Saccharolobus solfataricus [Elias 2007]
- recombinant enzyme from Escherichia coli by ultracentrifugation, anion exchange chromatography, and hydrophobic interaction chromatography; Saccharolobus solfataricus [Merone 2005]
- recombinant enzyme from Escherichia coli strain BL21(DE3); Latilactobacillus sakei [Haque 2018]
- recombinant enzyme from Escherichia coli strain BL21(DE3) 7.63fold by heat treatment at 66-72°C, by response surface methodology, and ultrafiltration using an automatic tangential flow filtration system, followed by anion exchange chromatography. The ultrafiltration step is preferred compared to a gel filtration step; Sulfolobus acidocaldarius [Restaino 2018]
- recombinant enzyme is purified by DEAE-cellulose column chromatography, butyl-Sepharose column chromatography, Q-Sepharose column chromatography, and hydroxyapatite column chromatography; Saccharolobus solfataricus [Park 2008]
- recombinant enzyme mutant SsoPox 3 M from Escherichia coli strain BL21(DE3) 13.10fold by heat treatment at 66-72°C, by response surface methodology, and ultrafiltration using an automatic tangential flow filtration system, followed by anion exchange chromatography. The ultrafiltration step is preferred compared to a gel filtration step; Saccharolobus solfataricus [Restaino 2018]
- recombinant His-tagged enzyme 23.4fold from Escherichia coli by nickel affinity chromatography under non-dneturating and under denaturating conditions, overview; Plesiomonas sp. [Fu 2004]
- recombinant His-tagged enzymes from Sphingobium fuliginis strain KGU0379 and Sphingomonas paucimobilis strain KGU0001 by nickel affinity chromatography; Sphingobium fuliginis [Nakayama 2016]
- recombinant His-tagged mutant G137D from Escherichia coli strain BL21(DE3) by nickel affinity chromatography, ultrafiltration, and gel filtration; Lucilia cuprina [Mabbitt 2016]
- recombinant His-tagged wild-type and mutant enzymes by nickel affinity chromatography; Escherichia coli [Cho 2006]
- recombinant His6-tagged catalytically active paraoxwild-type and mutant enzymes refolded from inclusion bodies in Escherichia coli strain BL21(DE3) by anion exchange chromatography; Homo sapiens [Bajaj 2015]
- recombinant His6-tagged from Escherichia coli strain SG13009 OPH 29-43fold by agarose-based nickel affinity chromatography, and 60fold by affinity chromatography on divalent metal ion-iminodiacetic acidpolyacrylamide cryogel, usage of Ni2+, Co2+ or Cu2+ as methyl ions, method development and evaluation, effect of sample pretreatment on His6-OPH purification, overview; Brevundimonas diminuta [Efremenko 2006]
- recombinant His6-tagged OPH from Escherichia coli by nickel affinity chromatography; Brevundimonas diminuta [Votchitseva 2006a]
- recombinant human paraoxonase 1 fused to human immunoglobulin Fc domain from Drosophila melanogaster S2 cells by protein A affinity chromatography and dialysis. Recombinant His-tagged enzyme from Escherichia coli strain BL21(DE3) by nickel affinity chromatography and dialysis; Homo sapiens [Yun 2017]
- recombinant mutant enzyme; Brevundimonas diminuta [Grimsley 2005]
- recombinant N-terminally His6-tagged enzyme; Mycobacterium tuberculosis [Zhang 2019]
- recombinant N-terminally His6-tagged OPH from Escherichia coli strain B-2935 by Co2+-iminodiacetic acid-polyacrylamide cryogel affinity chromatography; Brevundimonas diminuta [Votchitseva 2006b]
- recombinant OpdA from Escherichia coli strain DH5alpha by anion exchange chromatography, dialysis, sulphopropyl affinity chromatography, and again dialysis; Agrobacterium tumefaciens [Jackson 2006]
- recombinant OPHC2 from Pichia pastoris strain GS115 culture supernatant by gel filtration and ultrafiltration; Pseudomonas oleovorans [Chu 2006]
- recombinant thioredoxin-fusion PON1 genetic variant G2E6 from Escherichia coli, the tag is spontaneously cleaved; Homo sapiens [Harel 2004]
- recombinant wild-type and genetic variants; Escherichia coli K-12 [Cho 2004]
- recombinant wild-type and mutant enzymes from cell-free enzyme extract by precipitation of nucleic acids by protamine sulfate, ammonium sulfate fractionation, and gel filtration, followed by anion exchange chromatography; Brevundimonas diminuta [Bigley 2015]
- recombinant wild-type and mutant enzymes from Escherichia coli strain BL21 by ammonium sulfate fractionation, anion exchange chromatography, and gel filtration; Brevundimonas diminuta [Aubert 2004]
- recombinant wild-type and mutant enzymes from Escherichia coli strain BL21(DE3) by isolating inclusion bodies, refolding of the proteins, and anion exchange chromatography; Homo sapiens [Aggarwal 2016]
- recombinant wild-type and mutant enzymes refolded from Escherichia coli strain BL21(DE3) inclusion bodies by ion exchange chromatography; Homo sapiens [Tripathy 2017]
- the presence of 2.5 mM Ca2+ and 0.1% (w/v) Triton X-100 (as detergent) in the buffers throughout the purification procedure is essential for maintaining the activity of the enzyme. In the absence of calcium and Triton X-100, the enzyme activity is quickly lost; Rattus norvegicus [Rodrigo 2003]
- two enzymes, difficult to separate; Rattus norvegicus [Pond 1998]
- two forms, plasma and liver form; Rattus norvegicus [Gil 1993a]

References:
[Gil 1993a] Gil, F.; Pla, A.; Gonzalvo, M.C.; Hernandez, A.F.; Villanueva, E. Rat liver paraoxonase: subcellular distribution and characterization (1993), Chem. Biol. Interact., 87, 149-154.
[Pond 1998] Pond, A.L.; Chambers, H.W.; Coyne, C.P.; Chamers, J.E. Purification of two rat hepatic proteins with A-esterase activity toward chlorpyrifos-oxon and paraoxon (1998), J. Pharmacol. Exp. Ther., 286, 1404-1411.
[Gil 1993b] Gil, F.; Pla, A.; Gonzalco, M.C.; Hernandez, A.F.; Villanueva, E. Partial purification of paraoxonase from rat liver (1993), Chem. Biol. Interact., 87, 69-75.
[Ng 2001] Ng, C.J.; Wadleigh, D.J.; Gangopadhyay, A.; Hama, S.; Grijalva, V.R.; Navab, M.; Fogelman, A.M.; Reddy, S.T. Paraoxonase-2 is a ubiquitously expressed protein with antioxidant properties and is capable of preventing cell-mediated oxidative modification of low density lipoprotein (2001), J. Biol. Chem., 276, 44444-44449.
[Devorshak 2001] Devorshak, C.; Roe, R.M. Purification and characterization of a phosphoric triester hydrolase from the tufted apple bud moth, Platynota idaeusalis (Walker) (2001), J. Biochem. Mol. Toxicol., 15, 55-65.
[Rodrigo 2003] Rodrigo, L.; Gil, F.; Hernandez, A.F.; Lopez, O.; Pla, A. Identification of paraoxonase 3 in rat liver microsomes: purification and biochemical properties (2003), Biochem. J., 376, 261-268.
[Brushia 2001] Brushia, R.J.; Forte, T.M.; Oda, M.N.; La Du, B.N.; Bielicki, J.K. Baculovirus-mediated expression and purification of human serum paraoxonase 1A (2001), J. Lipid Res., 42, 951-958.
[Cho 2004] Cho, C.M.; Mulchandani, A.; Chen, W. Altering the substrate specificity of organophosphorus hydrolase for enhanced hydrolysis of chlorpyrifos (2004), Appl. Environ. Microbiol., 70, 4681-4685.
[Grimsley 2005] Grimsley, J.K.; Calamini, B.; Wild, J.R.; Mesecar, A.D. Structural and mutational studies of organophosphorus hydrolase reveal a cryptic and functional allosteric-binding site (2005), Arch. Biochem. Biophys., 442, 169-179.
[Aubert 2004] Aubert, S.D.; Li, Y.; Raushel, F.M. Mechanism for the hydrolysis of organophosphates by the bacterial phosphotriesterase (2004), Biochemistry, 43, 5707-5715.
[Sinan 2006a] Sinan, S.; Kockar, F.; Gencer, N.; Yildirim, H.; Arslan, O. Amphenicol and macrolide derived antibiotics inhibit paraoxonase enzyme activity in human serum and human hepatoma cells (HepG2) in vitro (2006), Biochemistry (Moscow), 71, 46-50.
[Yeung 2004] Yeung, D.T.; Josse, D.; Nicholson, J.D.; Khanal, A.; McAndrew, C.W.; Bahnson, B.J.; Lenz, D.E.; Cerasoli, D.M. Structure/function analyses of human serum paraoxonase (HuPON1) mutants designed from a DFPase-like homology model (2004), Biochim. Biophys. Acta, 1702, 67-77.
[Bergmeier 2004] Bergmeier, C.; Siekmeier, R.; Gross, W. Distribution spectrum of paraoxonase activity in HDL fractions (2004), Clin. Chem., 50, 2309-2315.
[Liu 2004] Liu, Y.H.; Liu, Y.; Chen, Z.S.; Lian, J.; Huang, X.; Chung, Y.C. Purification and characterization of a novel organophosphorus pesticide hydrolase from Penicillium lilacinum BP303 (2004), Enzyme Microb. Technol., 34, 297-303.
[James 2004] James, R.W.; Deakin, S.P. The importance of high-density lipoproteins for paraoxonase-1 secretion, stability, and activity (2004), Free Radic. Biol. Med., 37, 1986-1994.
[Draganov 2005] Draganov, D.I.; Teiber, J.F.; Speelman, A.; Osawa, Y.; Sunahara, R.; La Du, B.N. Human paraoxonases (PON1, PON2, and PON3) are lactonases with overlapping and distinct substrate specificities (2005), J. Lipid Res., 46, 1239-1247.
[Harel 2004] Harel, M.; Aharoni, A.; Gaidukov, L.; Brumshtein, B.; Khersonsky, O.; Meged, R.; Dvir, H.; Ravelli, R.B.G.; McCarthy, A.; Toker, L.; Silman, I.; Sussman, J.L.; Tawfik, D.S. Structure and evolution of the serum paraoxonase family of detoxifying and anti-atherosclerotic enzymes (2004), Nat. Struct. Mol. Biol., 11, 412-419.
[Cho 2006] Cho, C.M.H.; Mulchandani, A.; Chen, W. Functional analysis of organophosphorus hydrolase variants with high degradation activity towards organophosphate pesticides (2006), Protein Eng. Des. Sel., 19, 99-105.
[Fu 2004] Fu, G.; Cui, Z.; Huang, T.; Li, S. Expression, purification, and characterization of a novel methyl parathion hydrolase (2004), Protein Expr. Purif., 36, 170-176.
[Elias 2007] Elias, M.; Dupuy, J.; Merone, L.; Lecomte, C.; Rossi, M.; Masson, P.; Manco, G.; Chabriere, E. Crystallization and preliminary X-ray diffraction analysis of the hyperthermophilic Sulfolobus solfataricus phosphotriesterase (2007), Acta Crystallogr. Sect. F, 63, 553-555.
[Efremenko 2006] Efremenko, E.; Votchitseva, Y.; Plieva, F.; Galaev, I.; Mattiasson, B. Purification of His6-organophosphate hydrolase using monolithic supermacroporous polyacrylamide cryogels developed for immobilized metal affinity chromatography (2006), Appl. Microbiol. Biotechnol., 70, 558-563.
[Jackson 2006] Jackson, C.J.; Carr, P.D.; Kim, H.K.; Liu, J.W.; Herrald, P.; Mitic, N.; Schenk, G.; Smith, C.A.; Ollis, D.L. Anomalous scattering analysis of Agrobacterium radiobacter phosphotriesterase: the prominent role of iron in the heterobinuclear active site (2006), Biochem. J., 397, 501-508.
[Votchitseva 2006a] Votchitseva, Y.A.; Efremenko, E.N.; Aliev, T.K.; Varfolomeyev, S.D. Properties of hexahistidine-tagged organophosphate hydrolase (2006), Biochemistry (Moscow), 71, 167-172.
[Sinan 2006b] Sinan, S.; Kockar, F.; Arslan, O. Novel purification strategy for human PON1 and inhibition of the activity by cephalosporin and aminoglikozide derived antibiotics (2006), Biochimie, 88, 565-574.
[Sirivarasai 2007] Sirivarasai, J.; Kaojarern, S.; Yoovathaworn, K.; Sura, T. Paraoxonase (PON1) polymorphism and activity as the determinants of sensitivity to organophosphates in human subjects (2007), Chem. Biol. Interact., 168, 184-192.
[Merone 2005] Merone, L.; Mandrich, L.; Rossi, M.; Manco, G. A thermostable phosphotriesterase from the archaeon Sulfolobus solfataricus: cloning, overexpression and properties (2005), Extremophiles, 9, 297-305.
[Renault 2006] Renault, F.; Chabriere, E.; Andrieu, J.; Dublet, B.; Masson, P.; Rochu, D. Tandem purification of two HDL-associated partner proteins in human plasma, paraoxonase (PON1) and phosphate binding protein (HPBP) using hydroxyapatite chromatography (2006), J. Chromatogr. B, 836, 15-21.
[Chu 2006] Chu, X.Y.; Wu, N.F.; Deng, M.J.; Tian, J.; Yao, B.; Fan, Y.L. Expression of organophosphorus hydrolase OPHC2 in Pichia pastoris: purification and characterization (2006), Protein Expr. Purif., 49, 9-14.
[Votchitseva 2006b] Votchitseva, Y.A.; Efremenko, E.N.; Varfolomeyev, S.D. Insertion of an unnatural amino acid into the protein structure: preparation and properties of 3-fluorotyrosine-containing organophosphate hydrolase (2006), Russ. Chem. Bull., 55, 369-374.
[Kanamori-Kataoka 2009] Kanamori-Kataoka, M.; Seto, Y. Paraoxonase activity against nerve gases measured by capillary electrophoresis and characterization of human serum paraoxonase (PON1) polymorphism in the coding region (Q192R) (2009), Anal. Biochem., 385, 94-100.
[Blum 2008] Blum, M.M.; Timperley, C.M.; Williams, G.R.; Thiermann, H.; Worek, F. Inhibitory potency against human acetylcholinesterase and enzymatic hydrolysis of fluorogenic nerve agent mimics by human paraoxonase 1 and squid diisopropyl fluorophosphatase (2008), Biochemistry, 47, 5216-5224.
[Alici 2008] Alici, H.A.; Ekinci, D.; Beydemir, S. Intravenous anesthetics inhibit human paraoxonase-1 (PON1) activity in vitro and in vivo (2008), Clin. Biochem., 41, 1384-1390.
[Liu 2008] Liu, Y.; Mackness, B.; Mackness, M. Comparison of the ability of paraoxonases 1 and 3 to attenuate the in vitro oxidation of low-density lipoprotein and reduce macrophage oxidative stress (2008), Free Radic. Biol. Med., 45, 743-748.
[Park 2008] Park, Y.J.; Yoon, S.J.; Lee, H.B. A novel thermostable arylesterase from the archaeon Sulfolobus solfataricus P1: purification, characterization, and expression (2008), J. Bacteriol., 190, 8086-8095.
[Stevens 2008] Stevens, R.C.; Suzuki, S.M.; Cole, T.B.; Park, S.S.; Richter, R.J.; Furlong, C.E. Engineered recombinant human paraoxonase 1 (rHuPON1) purified from Escherichia coli protects against organophosphate poisoning (2008), Proc. Natl. Acad. Sci. USA, 105, 12780-12784.
[Hsu 2008] Hsu, Y.T.; Su, C.Y.; Du, H.C.; Jao, S.C.; Li, W.S. Evaluation of organophosphorus chemicals-degrading enzymes: a comparison of Escherichia coli and human cytosolic aminopeptidase P (2008), Chem. Biodivers., 5, 1401-1411.
[Nguyen 2009] Nguyen, S.D.; Hung, N.D.; Cheon-Ho, P.; Ree, K.M.; Dai-Eun, S. Oxidative inactivation of lactonase activity of purified human paraoxonase 1 (PON1) (2009), Biochim. Biophys. Acta, 1790, 155-160.
[Samra 2010] Samra, Z.Q.; Shabir, S.; Rehmat, Z.; Zaman, M.; Nazir, A.; Dar, N.; Athar, M.A. Synthesis of cholesterol-conjugated magnetic nanoparticles for purification of human paraoxonase 1 (2010), Appl. Biochem. Biotechnol., 162, 671-686.
[Hawwa 2009] Hawwa, R.; Aikens, J.; Turner, R.J.; Santarsiero, B.D.; Mesecar, A.D. Structural basis for thermostability revealed through the identification and characterization of a highly thermostable phosphotriesterase-like lactonase from Geobacillus stearothermophilus (2009), Arch. Biochem. Biophys., 488, 109-120.
[Otto 2010] Otto, T.C.; Kasten, S.A.; Kovaleva, E.; Liu, Z.; Buchman, G.; Tolosa, M.; Davis, D.; Smith, J.R.; Balcerzak, R.; Lenz, D.E.; Cerasoli, D.M. Purification and characterization of functional human paraoxonase-1 expressed in Trichoplusia ni larvae (2010), Chem. Biol. Interact., 187, 388-392.
[Gencer 2009] Gencer, N.; Arslan, O. Purification human PON1Q192 and PON1R192 isoenzymes by hydrophobic interaction chromatography and investigation of the inhibition by metals (2009), J. Chromatogr. B, 877, 134-140.
[Renault 2010] Renault, F.; Carus, T.; Clery-Barraud, C.; Elias, M.; Chabriere, E.; Masson, P.; Rochu, D. Integrative analytical approach by capillary electrophoresis and kinetics under high pressure optimized for deciphering intrinsic and extrinsic cofactors that modulate activity and stability of human paraoxonase (PON1) (2010), J. Chromatogr. B, 878, 1346-1355.
[Ekinci 2009] Ekinci, D.; Beydemir, S. Effect of some analgesics on paraoxonase-1 purified from human serum (2009), J. Enzyme Inhib. Med. Chem., 24, 1034-1039.
[Carletti 2009] Carletti, E.; Jacquamet, L.; Loiodice, M.; Rochu, D.; Masson, P.; Nachon, F. Update on biochemical properties of recombinant Pseudomonas diminuta phosphotriesterase (2009), J. Enzyme Inhib. Med. Chem., 24, 1045-1055.
[Valiyaveettil 2010] Valiyaveettil, M.; Alamneh, Y.; Biggemann, L.; Soojhawon, I.; Doctor, B.P.; Nambiar, M.P. Efficient hydrolysis of the chemical warfare nerve agent tabun by recombinant and purified human and rabbit serum paraoxonase 1 (2010), Biochem. Biophys. Res. Commun., 403, 97-102.
[Tsai 2010] Tsai, P.C.; Bigley, A.; Li, Y.; Ghanem, E.; Cadieux, C.L.; Kasten, S.A.; Reeves, T.E.; Cerasoli, D.M.; Raushel, F.M. Stereoselective hydrolysis of organophosphate nerve agents by the bacterial phosphotriesterase (2010), Biochemistry, 49, 7978-7987.
[Schofield 2010] Schofield, D.A.; Dinovo, A.A. Generation of a mutagenized organophosphorus hydrolase for the biodegradation of the organophosphate pesticides malathion and demeton-S (2010), J. Appl. Microbiol., 109, 548-557.
[Bayrak 2011] Bayrak, A.; Bayrak, T.; Demirpence, E.; Kilinc, K. Differential hydrolysis of homocysteine thiolactone by purified human serum (192)Q and (192)R PON1 isoenzymes (2011), J. Chromatogr. B, 879, 49-55.
[Sayin 2012] Sayin, D.; Cakir, D.T.; Gencer, N.; Arslan, O. Effects of some metals on paraoxonase activity from shark Scyliorhinus canicula (2012), J. Enzyme Inhib. Med. Chem., 27, 595-598.
[Arslan 2012] Arslan, M.; Gencer, N.; Arslan, O.; Guler, O.O. In vitro efficacy of some cattle drugs on bovine serum paraoxonase 1 (PON1) activity (2012), J. Enzyme Inhib. Med. Chem., 27, 72272-9.
[Lu 2010] Lu, H.; Wheeldon, I.; Banta, S. Catalytic biomaterials: Engineering organophosphate hydrolase to form self-assembling enzymatic hydrogels (2010), Protein Eng. Des. Sel., 23, 559-566.
[Valiyaveettil 2011b] Valiyaveettil, M.; Alamneh, Y.; Biggemann, L.; Soojhawon, I.; Farag, H.A.; Agrawal, P.; Doctor, B.P.; Nambiar, M.P. In vitro efficacy of paraoxonase 1 from multiple sources against various organophosphates (2011), Toxicol. In Vitro, 25, 905-913.
[Ng 2010] Ng, F.S.; Wright, D.M.; Seah, S.Y. Characterization of a phosphotriesterase-like lactonase from Sulfolobus solfataricus and its immobilization for disruption of quorum sensing (2010), Appl. Environ. Microbiol., 77, 1181-1186.
[Porzio 2007] Porzio, E.; Merone, L.; Mandrich, L.; Rossi, M.; Manco, G. A new phosphotriesterase from Sulfolobus acidocaldarius and its comparison with the homologue from Sulfolobus solfataricus (2007), Biochimie, 89, 625-636.
[Porzio 2013] Porzio, E.; Di, Gennaro, S.; Palma, A.; Manco, G. Mn2+ modulates the kinetic properties of an archaeal member of the PLL family (2013), Chem. Biol. Interact., 203, 251-256.
[Erzengin 2014] Erzengin, M.; Demir, D.; Arslan, M.; Sinan, S. Purification and characterization of paraoxonase 1 (PON1) from Swiss Black, Holstein, and Montofon bovines (2014), Appl. Biochem. Biotechnol., 173, 1597-1606.
[Kallnik 2014] Kallnik, V.; Bunescu, A.; Sayer, C.; Bräsen, C.; Wohlgemuth, R.; Littlechild, J.; Siebers, B. Characterization of a phosphotriesterase-like lactonase from the hyperthermoacidophilic crenarchaeon Vulcanisaeta moutnovskia (2014), J. Biotechnol., 190, 11-17.
[Tripathy 2017] Tripathy, R.K.; Aggarwal, G.; Bajaj, P.; Kathuria, D.; Bharatam, P.V.; Pande, A.H. Towards understanding the catalytic mechanism of human paraoxonase 1 experimental and in silico mutagenesis studies (2017), Appl. Biochem. Biotechnol., 182, 1642-1662 .
[Haque 2018] Haque, M.; Hong, S.; Hwang, C.; Kim, S.; Cho, K. Cloning of an organophosphorus hydrolase (opdD) gene of Lactobacillus sakei WCP904 isolated from chlorpyrifos-impregnated kimchi and hydrolysis activities of its gene product for organophosphorus pesticides (2018), Appl. Biol. Chem., 61, 643-651 .
[Lyagin 2016] Lyagin, I.V.; Andrianova, M.S.; Efremenko, E.N. Extensive hydrolysis of phosphonates as unexpected behaviour of the known His6-organophosphorus hydrolase (2016), Appl. Microbiol. Biotechnol., 100, 5829-5838 .
[Zhang 2019] Zhang, L.; Wang, H.; Liu, X.; Zhou, W.; Rao, Z. The crystal structure of the phosphotriesterase from M. tuberculosis, another member of phosphotriesterase-like lactonase family (2019), Biochem. Biophys. Res. Commun., 510, 224-229 .
[Bigley 2015] Bigley, A.N.; Mabanglo, M.F.; Harvey, S.P.; Raushel, F.M. Variants of phosphotriesterase for the enhanced detoxification of the chemical warfare agent VR (2015), Biochemistry, 54, 5502-5512 .
[Mabbitt 2016] Mabbitt, P.D.; Correy, G.J.; Meirelles, T.; Fraser, N.J.; Coote, M.L.; Jackson, C.J. Conformational disorganization within the active site of a recently evolved organophosphate hydrolase limits its catalytic efficiency (2016), Biochemistry, 55, 1408-1417 .
[Nakayama 2016] Nakayama, K.; Ohmori, T.; Ishikawa, S.; Iwata, N.; Seto, Y.; Kawahara, K. Expression of recombinant organophosphorus hydrolase in the original producer of the enzyme, Sphingobium fuliginis ATCC 27551 (2016), Biosci. Biotechnol. Biochem., 80, 1024-1026 .
[Falahati-Pour 2016] Falahati-Pour, S.K.; Lotfi, A.S.; Ahmadian, G.; Baghizadeh, A.; Behroozi, R.; Haghighi, F. High-level extracellular secretion of organophosphorous hydrolase of Flavobacterium sp. in Escherichia coli BL21(DE3)pLysS (2016), Biotechnol. Appl. Biochem., 63, 870-876 .
[Del Giudice 2016] Del Giudice, I.; Coppolecchia, R.; Merone, L.; Porzio, E.; Carusone, T.M.; Mandrich, L.; Worek, F.; Manco, G. An efficient thermostable organophosphate hydrolase and its application in pesticide decontamination (2016), Biotechnol. Bioeng., 113, 724-734 .
[Restaino 2018] Restaino, O.F.; Borzacchiello, M.G.; Scognamiglio, I.; Fedele, L.; Alfano, A.; Porzio, E.; Manco, G.; De Rosa, M.; Schiraldi, C. High yield production and purification of two recombinant thermostable phosphotriesterase-like lactonases from Sulfolobus acidocaldarius and Sulfolobus solfataricus useful as bioremediation tools and bioscavengers (2018), BMC Biotechnol., 18, 18 .
[Le 2015] Le, Q.A.; Chang, R.; Kim, Y.H. Rational design of paraoxonase 1 (PON1) for the efficient hydrolysis of organophosphates (2015), Chem. Commun. (Camb.), 51, 14536-14539 .
[Gudla 2019] Gudla, R.; Konduru, G.V.; Adimurty, N.H.; Siddavattam, D. Organophosphate hydrolase interacts with Ton components and is targeted to the membrane only in the presence of the ExbB/ExbD complex (2019), FEBS Lett., 593, 581-593 .
[Parthasarathy 2016] Parthasarathy, S.; Parapatla, H.; Nandavaram, A.; Palmer, T.; Siddavattam, D. Organophosphate hydrolase is a lipoprotein and interacts with Pi-specific transport system to facilitate growth of Brevundimonas diminuta using OP insecticide as source of Phosphate (2016), J. Biol. Chem., 291, 7774-7785 .
[Zhang 2018a] Zhang, H.; Yang, L.; Ma, Y.Y.; Zhu, C.; Lin, S.; Liao, R.Z. Theoretical studies on catalysis mechanisms of serum paraoxonase 1 and phosphotriesterase diisopropyl fluorophosphatase suggest the alteration of substrate preference from paraoxonase to DFP (2018), Molecules, 23, 1660.
[Aggarwal 2016] Aggarwal, G.; Prajapati, R.; Tripathy, R.K.; Bajaj, P.; Iyengar, A.R.; Sangamwar, A.T.; Pande, A.H. Toward understanding the catalytic mechanism of human paraoxonase 1 site-specific mutagenesis at position 192 (2016), PLoS ONE, 11, e0147999 .
[Bajaj 2015] Bajaj, P.; Tripathy, R.K.; Aggarwal, G.; Pande, A.H. Expression and purification of biologically active recombinant human paraoxonase 1 from inclusion bodies of Escherichia coli (2015), Protein Expr. Purif., 115, 95-101 .
[Yun 2017] Yun, H.; Yu, J.; Kim, S.; Lee, N.; Lee, J.; Lee, S.; Kim, N.D.; Yu, C.; Rho, J. Expression and purification of biologically active recombinant human paraoxonase 1 from a Drosophila S2 stable cell line (2017), Protein Expr. Purif., 131, 34-41 .
[Jacquet 2017] Jacquet, P.; Hiblot, J.; Daude, D.; Bergonzi, C.; Gotthard, G.; Armstrong, N.; Chabriere, E.; Elias, M. Rational engineering of a native hyperthermostable lactonase into a broad spectrum phosphotriesterase (2017), Sci. Rep., 7, 16745 .
[Zhang 2018b] Zhang, H.; Yang, L.; Ma, Y.Y.; Zhu, C.; Lin, S.; Liao, R.Z. Theoretical studies on catalysis mechanisms of serum paraoxonase 1 and phosphotriesterase diisopropyl fluorophosphatase suggest the alteration of substrate preference from paraoxonase to DFP (2018), Molecules, 23, E1660 .